1-hexadecanoyl-2-(5Z,8Z,11Z,14Z-eicosatetraenoyl)-sn-glycero-3-phosphoethanolamine (cpd40346) in ModelSEED biochemistry

formula C41H74NO8P, charge 0; SMILES CCCCC/C=C\C/C=C\C/C=C\C/C=C\CCCC(=O)O[C@H](COC(=O)CCCCCCCCCCCCCCC)COP(=O)([O-])OCC[NH3+]; InChIKey DRIVXEVMDWCWLI-CAQMIEAISA-N

Synonyms: 1-hexadecanoyl-2-(5Z,8Z,11Z,14Z-eicosatetraenoyl)-sn-glycero-3-phosphoethanolamine zwitterion; 1-hexadecanoyl-2-arachidonoyl-sn-glycero-3-phosphoethanolamine zwitterion; 1-palmitoyl-2-(5Z,8Z,11Z,14Z-eicosatetraenoyl)-sn-glycero-3-phosphoethanolamine zwitterion; 1-palmitoyl-2-arachidonoyl-GPE; 1-palmitoyl-2-arachidonoyl-GPE (16:0/20:4); 1-palmitoyl-2-arachidonoyl-sn-glycero-3-phosphoethanolamine zwitterion; 2-azaniumylethyl (2R)-3-(hexadecanoyloxy)-2-[(5Z,8Z,11Z,14Z)-icosa-5,8,11,14-tetraenoyloxy]propyl phosphate; GPE(16:0/20:4)

ChEBI 73009

Formed in:
- Arachidonyl-CoA + 1-16:0-lysoPE <=> CoA + 1-hexadecanoyl-2-(5Z,8Z,11Z,14Z-eicosatetraenoyl)-sn-glycero-3-phosphoethanolamine (rxn50459)
- 1-hexadecanoyl-2-(5Z,8Z,11Z,14Z-eicosatetraenoyl)-sn-glycero-3-phosphoethanolamine [inside] <=> 1-hexadecanoyl-2-(5Z,8Z,11Z,14Z-eicosatetraenoyl)-sn-glycero-3-phosphoethanolamine [outside] (rxn52295)
Consumed in:
- N-(acetyl)-sphing-4-enine + 1-hexadecanoyl-2-(5Z,8Z,11Z,14Z-eicosatetraenoyl)-sn-glycero-3-phosphoethanolamine <=> 1-16:0-lysoPE + 1-(5Z,8Z,11Z,14Z)-eicosatetraenoyl-N-(acetyl)-sphing-4-enine (rxn50890)
- N-(acetyl)-sphing-4-enine + 1-hexadecanoyl-2-(5Z,8Z,11Z,14Z-eicosatetraenoyl)-sn-glycero-3-phosphoethanolamine <=> 1-hexadecanoyl-N-(acetyl)-sphing-4-enine + 2-(5Z,8Z,11Z,14Z)-eicosatetraenoyl-sn-glycero-3-phosphoethanolamine (rxn50891)
- H2O + 1-hexadecanoyl-2-(5Z,8Z,11Z,14Z-eicosatetraenoyl)-sn-glycero-3-phosphoethanolamine => H+ + Arachidonate + 1-16:0-lysoPE (rxn51173)
- H2O + 1-hexadecanoyl-2-(5Z,8Z,11Z,14Z-eicosatetraenoyl)-sn-glycero-3-phosphoethanolamine => H+ + Palmitate + 2-(5Z,8Z,11Z,14Z)-eicosatetraenoyl-sn-glycero-3-phosphoethanolamine (rxn51374)